Compound: 3,5,7,9,11,13,15,17,19-Nonaoxo-eicosanoyl-[acp]
KEGG compound C12354

Properties
- Formula: C20H21O10SR

Reactions
- 10 Malonyl-CoA + Acyl-carrier protein <=> 3,5,7,9,11,13,15,17,19-Nonaoxo-eicosanoyl-[acp] + 10 CO2 + 10 CoA (R06643, EC 2.3.1.235, 2.3.1.-)
- 3,5,7,9,11,13,15,17,19-Nonaoxo-eicosanoyl-[acp] <=> 7,9,12-Decaketide intermediate 1 (R09260)
- 3,5,7,9,11,13,15,17,19-Nonaoxo-eicosanoyl-[acp] <=> 7,12-Decaketide intermediate 1 + H2O (R09268, EC 4.2.1.-)
- 3,5,7,9,11,13,15,17,19-Nonaoxo-eicosanoyl-[acp] <=> 9,14-Decaketide intermediate 1 + 2 H2O (R09269, EC 2.3.1.235, 4.2.1.-)

Pathways
- Biosynthesis of type II polyketide backbone (map01056)
- Metabolic pathways (map01100)
- Biosynthesis of secondary metabolites (map01110)

Modules
- Type II polyketide backbone biosynthesis, acyl-CoA + malonyl-CoA => polyketide (M00778)

Classification
- Lipids > FA  Fatty acyls > FA07 Fatty esters > FA0706 Fatty acyl ACPs

Comment
- Generic compound in reaction hierarchy

Cross-references
- PubChem: 582744
- LIPIDMAPS: LMFA07060027
